Reaction: NAD+ + H2O + Gentisate aldehyde <-> NADH + H+ + 2,5-Dihydroxybenzoate (SABIO-RK)